Text mining of the figure suggests these Homo sapiens genes: THBS1, ITGA3, ITGA6, ITGB1, ITGB4, ITGB7, MDM2
Text mining of the figure suggests these Mus musculus genes: Thbs1, Itga3, Itga6, Itgb1, Itgb4, Itgb7, Pik3ca, Akt2, Creb3l3, Mdm2, Ikbkg

Caption: The regulatory network analysis and differentially expressed transcripts involved in PI3K-AKT signaling pathway in our study (RNA-Seq data). The red arrow represents positive correlation, the black arrow represents negative correlation.
Paper: Transcriptome analysis reveals that long noncoding RNAs contribute to developmental differences between medium-sized ovarian follicles of Meishan and Duroc sows. Mengxun Li, et al. Sci Rep. 2021;11:22510. PMC8602415, F7
Pathway figure: Transcriptome analysis reveals that long noncoding RNAs contribute to developmental differences between medium-sized ovarian follicles of Meishan and Duroc sows
